MNXR167645: reaction in the MetaNetX namespace

Reaction: (3R)-hydroxy-(19Z,22Z,25Z,28Z,31Z)-tetratriacontapentaenoyl-CoA + NADP(+) = 3-oxo-(19Z,22Z,25Z,28Z,31Z)-tetratriacontapentaenoyl-CoA + H(+) + NADPH
Mass and charge balanced.
Compounds:
- (3R)-hydroxy-(19Z,22Z,25Z,28Z,31Z)-tetratriacontapentaenoyl-CoA (MNXM146005; chebi:76475), C55H88N7O18P3S, charge -4, SMILES CC/C=C\C/C=C\C/C=C\C/C=C\C/C=C\CCCCCCCCCCCCCCC[C@@H](O)CC(=O)SCCNC(=O)CCNC(=O)[C@H](O)C(C)(C)COP(=O)([O-])OP(=O)([O-])OC[C@H]1O[C@@H](N2C=NC3=C2N=CN=C3N)[C@H](O)[C@@H]1OP(=O)([O-])[O-]
- NADP(+) (MNXM5; chebi:58349), C21H25N7O17P3, charge -3, SMILES NC(=O)C1=CC=C[N+]([C@@H]2O[C@H](COP(=O)([O-])OP(=O)([O-])OC[C@H]3O[C@@H](N4C=NC5=C4N=CN=C5N)[C@H](OP(=O)([O-])[O-])[C@@H]3O)[C@@H](O)[C@H]2O)=C1
- 3-oxo-(19Z,22Z,25Z,28Z,31Z)-tetratriacontapentaenoyl-CoA (MNXM146098; chebi:74249), C55H86N7O18P3S, charge -4, SMILES CC/C=C\C/C=C\C/C=C\C/C=C\C/C=C\CCCCCCCCCCCCCCCC(=O)CC(=O)SCCNC(=O)CCNC(=O)[C@H](O)C(C)(C)COP(=O)([O-])OP(=O)([O-])OC[C@H]1O[C@@H](N2C=NC3=C2N=CN=C3N)[C@H](O)[C@@H]1OP(=O)([O-])[O-]
- H(+) (MNXM1; mnx:PROTON), H, charge 1, SMILES [H+]
- NADPH (MNXM738702; chebi:57783), C21H26N7O17P3, charge -4, SMILES NC(=O)C1=CN([C@@H]2O[C@H](COP(=O)([O-])OP(=O)([O-])OC[C@H]3O[C@@H](N4C=NC5=C4N=CN=C5N)[C@H](OP(=O)([O-])[O-])[C@@H]3O)[C@@H](O)[C@H]2O)C=CC1

The same reaction in each source database:
- Rhea 39531: 3-oxo-(19Z,22Z,25Z,28Z,31Z)-tetratriacontapentaenoyl-CoA + NADPH + H(+) = (3R)-hydroxy-(19Z,22Z,25Z,28Z,31Z)-tetratriacontapentaenoyl-CoA + NADP(+)
